RAB6B (RAB6B, member RAS oncogene family)
Signalling relations curated in SPIKE. Organism: Homo sapiens.

Member of: Rab GTPases (family)
Upstream: MIR122 inhibits (-) RAB6B. Luciferase activity assay [Tsai 2009, PMID 19296470]
Interacts with: ERC1 (IP) [PMID 16189514]